# wrk-1
Organism: Caenorhabditis elegans

Ligands in cell-cell communication lists:
- rig-6 (Contactin rig-6): listed by Armingol 2022; Cell migration; membrane-bound; Contactin (IgCAM) to Ephrin co-receptor (IgCAM); literature supported
- vab-2: listed by Armingol 2022; Eph receptor signaling; membrane-bound; Ephrin to Ephrin co-receptor; literature supported